# BCR-Mk
Type: complex
Organism: Homo sapiens
Identifier: SIGNOR-C433
Members: Immunoglobulin mu heavy chain, Immunoglobulin kappa light chain, CD79A, CD79B

Targets:
1. BCR-Mk (complex) up-regulates the activity of SYK by binding. PMID 32323266